Irf7: innate immunity interactions
Curated in InnateDB. Organism: Mus musculus.

Bcl6 interacts with Irf7 (physical association; Irf7 dna). chromatin immunoprecipitation assay, monocyte, ascites, PMID 26728228
Chuk interacts with Irf7 (physical association; Irf7 dna). anti bait coimmunoprecipitation, dendritic cell, bone marrow, PMID 16612387
Complex of 3 interactors (physical association). anti tag coimmunoprecipitation, epithelial cell, embryonic kidney cell line, PMID 21183682
Complex of 3 interactors (physical association). anti tag coimmunoprecipitation, epithelial cell, embryonic kidney cell line, PMID 21435586
Complex of 3 interactors (physical association). coimmunoprecipitation, kidney tumor cell, PMID 15492225
Complex of 3 interactors (physical association; Irf7 dna). chromatin immunoprecipitation assay, macrophage, bone marrow, PMID 22982991
Complex of 45 interactors (physical association; Oasl1 dna, Irf7 dna, Fgl2 dna, Ccl5 dna, Edil3 dna, Hist1h2bb dna, Il10 dna, Rsad2 dna, Ccrn4l dna, Mx1 dna, Cd72 dna, Ifih1 dna, Cmpk2 dna, Zfp583 dna, Cbr2 dna, Oas3 dna, Mx2 dna, Gpr85 dna, Ifi27l2a dna, Bank1 dna, Olfr1230 dna, Oasl2 dna, Il27 dna, Stard6 dna, Ddx60 dna, Ddhd1 dna, Nusap1 dna, Nt5c3 dna, Rtp4 dna, Mrto4 dna, Cenpw dna, Htr2a dna, Siglec1 dna, Fbxo39 dna, Rad51 dna, Usp18 dna, Cdkn2c dna, Rdh14 dna, Plk1 dna, Ddx58 dna, Gm5129 dna, Dhx58 dna). chromatin immunoprecipitation assay, macrophage, bone marrow, PMID 22982991
Foxo3 interacts with Irf7 (physical association; Irf7 dna). chromatin immunoprecipitation assay, macrophage, bone marrow, PMID 22982991
Ifna4 interacts with Irf7 (physical association; Ifna4 dna). chromatin immunoprecipitation assays, dendritic cell, bone marrow, PMID 19557165
Ifnb1 interacts with Irf7 (physical association; Ifnb1 dna). chromatin immunoprecipitation assays, dendritic cell, bone marrow, PMID 19557165
Ikbkb interacts with Irf7 (physical association; Irf7 dna). anti bait coimmunoprecipitation, dendritic cell, bone marrow, PMID 16612387
Irf7 interacts with Setdb2 (physical association; Irf7 dna). chromatin immunoprecipitation assay, macrophage, bone marrow-derived macrophage, PMID 26709698
Irf7 interacts with Traf6 (physical association). anti tag coimmunoprecipitation, kidney cell line, PMID 15492225; far western blotting, PMID 21743479; coimmunoprecipitation, PMID 15492225
Irf7 physically associates with Irf7 (physical association). anti tag coimmunoprecipitation, epithelial cell, embryonic kidney cell line, PMID 19812269
Irf7 physically associates with Irf7 (physical association; Irf7 dna, Irf7 dna). chromatin immunoprecipitation assay, macrophage, bone marrow, PMID 22982991
Myd88 physically interacts with Irf7 (physical interaction). anti tag coimmunoprecipitation, kidney cell line, PMID 15492225; anti tag coimmunoprecipitation, kidney cell line, PMID 16236719; unspecified method, PMID 15665823
Stat1 interacts with Irf7 (physical association; Irf7 dna). chromatin immunoprecipitation assays, embryonic fibroblast cell line, PMID 17332413
Stat2 interacts with Irf7 (physical association; Irf7 dna). chromatin immunoprecipitation assay, macrophage, bone marrow, PMID 21379341; chromatin immunoprecipitation assay, macrophage, femur, PMID 26882544
Sumo1 interacts with Irf7 (physical association). anti tag coimmunoprecipitation, kidney cell line, PMID 18635538
Sumo3 interacts with Irf7 (physical association). anti tag coimmunoprecipitation, kidney cell line, PMID 18635538
TRAF6 interacts with Irf7 (physical association). anti tag coimmunoprecipitation, kidney cell line, PMID 19479062; anti tag coimmunoprecipitation, epithelial cell, embryonic kidney cell line, PMID 19812269